# L-gulono-1,4-lactone:oxygen 2-oxidoreductase
KEGG reaction R03184

## Equation
L-Gulono-1,4-lactone + Oxygen <=> L-xylo-Hexulonolactone + Hydrogen peroxide

## Compounds
Oxygen (C00007, O2)
Hydrogen peroxide (C00027, H2O2)
L-Gulono-1,4-lactone (C01040, C6H10O6)
L-xylo-Hexulonolactone (C03289, C6H8O6)

## Substrate-product pairs
L-Gulono-1,4-lactone / L-xylo-Hexulonolactone (RC00869)
Oxygen / Hydrogen peroxide (RC02755)

## Pathways
Ascorbate and aldarate metabolism (map00053)
Metabolic pathways (map01100)

## Modules
Ascorbate biosynthesis, animals, glucose-1P => ascorbate (M00129)

## Enzymes
L-gulonolactone oxidase (EC 1.1.3.8)

## Orthologs
L-gulonolactone oxidase (GULO, K00103): Arabidopsis GulLO1, GulLO5, GulLO2, GulLO6, GulLO3, GulLO7, GulLO4

## Comment
the first step of two-step reaction (see R10053, R03184+R00647)

## Cross-references
RHEA: 12355
